Organisms with evidence: Glycine max
Source: PlantCyc 17.0

Reaction steps:
1. UDP-α-D-glucose + isoliquiritigenin => H+ + isoliquiritigenin 4'-glucoside + UDP (EC 2.4.1)
   enzyme: 6'-deoxychalcone 4'-glucosyltransferase [Dahlia variabilis], gene not recorded; inhibited by N-ethylmaleimide, p-hydroxymercuribenzoate, Cu2+, Zn2+
2. isoliquiritigenin 4'-glucoside + hydrogen peroxide => 2-[hydroperoxy-(4-glucosyl-hydroxyphenyl)methyl]-6-hydroxy-1-benzofuran-3-one + H2O (EC 1.11.2)
   no enzyme is linked to this step in the database
3. 2-[hydroperoxy-(4-glucosyl-hydroxyphenyl)methyl]-6-hydroxy-1-benzofuran-3-one + a reduced two electron carrier => 2-(6-oxo-1-oxaspiro[2.5]octa-4-glucosyl)-6-hydroxy-1-benzofuran-3-one + H2O + an oxidized electron carrier (EC 1.11.2)
   no enzyme is linked to this step in the database
4. 2-(6-oxo-1-oxaspiro[2.5]octa-4-glucosyl)-6-hydroxy-1-benzofuran-3-one + dioxygen => 6-hydroxy-2-(4-glucosyl-phenoxymethylene)-benzofuran-3-one + hydrogen peroxide
   no enzyme is linked to this step in the database
5. 2-[hydroperoxy-(4-glucosyl-hydroxyphenyl)methyl]-6-hydroxy-1-benzofuran-3-one + a reduced two electron carrier => 6-hydroxy-2-[(4-glucosyl-hydroxyphenyl)methyl]-1-benzofuran-3-one + H2O + an oxidized electron carrier (EC 1.11.2)
   no enzyme is linked to this step in the database
   follows step 2
6. 6-hydroxy-2-[(4-glucosyl-hydroxyphenyl)methyl]-1-benzofuran-3-one => hispidol-4'-O-β-D-glucoside + H2O
   no enzyme is linked to this step in the database
7. isoliquiritigenin + hydrogen peroxide => 2-[hydroperoxy(4-hydroxyphenyl)methyl]-6-hydroxy-1-benzofuran-3-one + H2O (EC 1.11.2)
   no enzyme is linked to this step in the database
8. 2-[hydroperoxy(4-hydroxyphenyl)methyl]-6-hydroxy-1-benzofuran-3-one => 6-hydroxy-2-(6-oxo-1-oxaspiro[2.5]octa-4,7-dien-2-yl)-1-benzofuran-3-one + H2O (EC 1.11.2)
   enzyme: phenoxy radical VII peroxidase [Medicago truncatula], encoded by PRX3; evidence: PMID 19571306. Note: A cDNA clone was isolated from Medicago truncatula and recombinantly expressed in E.coli. The molecular characterization of this gene showed it encoded a peroxidase. It was shown to produce the end product quinol vinyl ether.
9. 6-hydroxy-2-(6-oxo-1-oxaspiro[2.5]octa-4,7-dien-2-yl)-1-benzofuran-3-one => 6-hydroxy-2-(4-hydroxy-phenoxymethylene)-benzofuran-3-one
   no enzyme is linked to this step in the database
10. 2-[hydroperoxy(4-hydroxyphenyl)methyl]-6-hydroxy-1-benzofuran-3-one + a reduced two electron carrier => 6-hydroxy-2-[hydroxy-(4-hydroxyphenyl)methyl]-1-benzofuran-3-one + H2O + an oxidized electron carrier (EC 1.11.2)
   enzyme: aurone synthase [Medicago truncatula], encoded by PRX2; evidence: PMID 19571306. Note: A cDNA clone was isolated from Medicago truncatula, and recombinantly expressed in E.coli. The gene encoded a peroxidase that has aurone synthase activity that produces hispidol.
   enzyme: aurone synthase [Medicago truncatula], encoded by PRX1; evidence: PMID 19571306. Note: A cDNA clone was isolated from Medicago truncatula, and recombinantly expressed in E.coli. The molecular characterization of the enzyme shows it to be a peroxidase having aurone synthase activity.
   follows step 7
11. 6-hydroxy-2-[hydroxy-(4-hydroxyphenyl)methyl]-1-benzofuran-3-one => hispidol + H2O
   no enzyme is linked to this step in the database

Genes (3): PRX3, PRX2, PRX1

This is the pathway hispidol and hispidol 4'-O-β-D-glucoside biosynthesis

Identifier: PWY-6401
Pathway class: Aurone Biosynthesis
Linked pathways: isoliquiritigenin -> aurone biosynthesis
Expected taxonomic range: Fabaceae
References: PMID 19571306, 11073455, 11418122

Summary:
Aurones are a subclass of flavonoids derived from the phenylpropanoid biosynthesis pathway. In legumes the chalcone synthase forms 6-deoxy isoliquiritigenin as a diverging set of secondary metabolites. The molecule isoliquiritigenin is metabolized to liquiritigen via chalcone isomerase, a precursor molecule to a range of 5 deoxy flavone, flavonols and isoflavone. However, the route for aurone biosynthesis deviates from these other products as they are directly synthesized from isoliquiritigenin [PMID 19571306]. Aurones are implicated in flower pigmentation [PMID 11073455], [PMID 11418122], and in defense responses. For humans they are important as anticancer, anti diabetic and antibacterial agents. hispidol was isolated from Soya hispida along with isoflavone and isoflavone glucosides. hispidol and its glucosides are elicited in response to yeast elicitor or methyl jasmonate (MeJa) treatments. Their role in plant defense and as antifungal agents has been demonstrated. hispidol has been hypothesized as being formed as a result of spillover of precursor molecule isoliquiritigenin from the phenylpropanoid biosynthesis, thus balancing the upstream and downstream activities of the phenylpropanoid biosynthesis [PMID 19571306]. The peroxidase enzymes are implicated as the catalyzing agents for hispidol. However, the presence and accumulation of these enzymes in the roots where hispidol does not accumulate may indicate that the formation of hispidol may be only one of the functions of these enzymes [PMID 19571306].
